compound 10 [PMID: 23147077]
Type: synthetic organic

Targets:
1. mitogen-activated protein kinase kinase kinase 5 [MAP3K5] (inhibitor, inhibition; pIC50 8.0; human; PMID 23147077)
2. mitogen-activated protein kinase kinase kinase 6 [MAP3K6] (inhibitor, inhibition; pIC50 6.3; human; PMID 23147077)